ubiF, 2-octaprenyl-3-methyl-6-methoxy-1,4-benzoquinol oxygenase (Escherichia coli K-12)
============================================================

Lipid-related gene in the LIPID MAPS Proteome Database (LMP007657). Gene ID 945261. UniProt P75728.

Synonyms: ECK0654; JW0659; yleB
Summary: visC, ubiH, ubiF and mhpA are paralogs. [More information is available at EcoGene: EG13658]. 2-octaprenyl-3-methyl-6-methoxy-1,4-benzoquinone hydroxylase catalyzes the third monooxygenase reaction in the ubiquinone biosynthesis pathway. [More information is available at EcoCyc: G6365].
Cofactor: Name=FAD; Xref=ChEBI:CHEBI:57692; Evidence={ECO:0000305};
Function: Oxygenase that introduces the hydroxyl group at carbon five of 2-octaprenyl-3-methyl-6-methoxy-1,4-benzoquinol resulting in the formation of 2-octaprenyl-3-methyl-5-hydroxy-6-methoxy-1,4- benzoquinol.
Pathway: Cofactor biosynthesis; ubiquinone biosynthesis.
Similarity: Belongs to the UbiH/COQ6 family. {ECO:0000305}.
KEGG pathways: Biosynthesis of secondary metabolites; Metabolic pathways; Ubiquinone and other terpenoid-quinone biosynthesis; Ubiquinone biosynthesis, prokaryotes, chorismate => ubiquinone
BioCyc pathways: superpathway of chorismate metabolism; superpathway of ubiquinol-8 biosynthesis (prokaryotic); ubiquinol-8 biosynthesis (prokaryotic)
GO function: 2-octoprenyl-3-methyl-6-methoxy-1,4-benzoquinone hydroxylase activity (IMP); flavin adenine dinucleotide binding (IEA); oxidoreductase activity, acting on paired donors, with incorporation or reduction of molecular oxygen (ISS); oxidoreductase activity, acting on paired donors, with incorporation or reduction of molecular oxygen, NAD(P)H as one donor, and incorporation of one atom of oxygen (IEA)
GO process: ubiquinone biosynthetic process (IMP)
Domains: Aromatic-ring hydroxylase-like; Monooxygenase, FAD-binding; Ubiquinone biosynthesis hydroxylase, UbiH/UbiF/UbiI/COQ6; Ubiquinone biosynthesis hydroxylase, UbiH/UbiF/VisC/COQ6, conserved site